# Cytoplasmic bodies;Cytosol
Organism: Homo sapiens
Source: HPA subcellular, additional location

Members (3):
ANXA2R, EPOP, HOXD10